Curated chemical-gene interactions, Comparative Toxicogenomics Database (part 8 of 41)
Organism: Mus musculus

- Quercetin inhibits the reaction [the compound results in decreased activity of CAT protein] (PMID 27260466)
- Resveratrol inhibits the reaction [the compound results in decreased activity of CAT protein] (PMID 24812660, 27260466)
- sodium arsenite inhibits the reaction [the compound results in decreased activity of CAT protein] (PMID 28283972)
- sodium arsenite promotes the reaction [the compound results in decreased activity of CAT protein] (PMID 29387111)
- SR 48692 affects the reaction [the compound results in decreased activity of CAT protein] (PMID 37952698)
- [Streptozocin co-treated with the compound] results in decreased activity of CAT protein (PMID 34610774)
- [Streptozocin co-treated with the compound] results in decreased expression of CAT protein (PMID 35961541, 37482253, 39579577)
- [Sucrose co-treated with the compound] results in increased expression of CAT mRNA (PMID 37516258)
- testosterone 17 beta-cypionate promotes the reaction [the compound results in decreased activity of CAT protein] (PMID 29704577)
- Thioctic Acid inhibits the reaction [the compound results in decreased activity of CAT protein] (PMID 27260466)
- Thymol inhibits the reaction [the compound results in decreased activity of CAT protein] (PMID 26680107)
- troxerutin inhibits the reaction [[Fructose co-treated with the compound] results in decreased activity of CAT protein] (PMID 28916335)
- Zinc deficiency promotes the reaction [the compound results in decreased expression of CAT mRNA] (PMID 27370414)
- Zinc inhibits the reaction [the compound results in decreased expression of CAT mRNA] (PMID 27370414)
- Rimonabant inhibits the reaction [the compound results in increased expression of CAV1 mRNA] (PMID 19030233)
- Rimonabant inhibits the reaction [the compound results in increased expression of CAV2 mRNA] (PMID 19030233)
- [Streptozocin co-treated with the compound] results in decreased expression of CBS mRNA (PMID 29127188)
- Rimonabant inhibits the reaction [the compound results in increased expression of CCAR1 mRNA] (PMID 19030233)
- [the compound co-treated with Choline deficiency] results in increased expression of CCL11 protein (PMID 29246445)
- PANX1 gene mutant form inhibits the reaction [[the compound co-treated with Choline deficiency] results in increased expression of CCL11 protein] (PMID 29246445)
- Quercetin inhibits the reaction [the compound results in increased expression of CCL13 mRNA] (PMID 24465016)
- 14-hydroxydocosahexaenoic acid inhibits the reaction [[the compound co-treated with Cholesterol, Dietary] promotes the reaction [Silver Compounds results in increased expression of CCL2 mRNA]] (PMID 34601004)
- 14-hydroxydocosahexaenoic acid inhibits the reaction [[the compound co-treated with Cholesterol, Dietary] promotes the reaction [Silver Compounds results in increased expression of CCL2 protein]] (PMID 34601004)
- 14-hydroxydocosahexaenoic acid inhibits the reaction [[Silver Compounds results in increased susceptibility to [the compound co-treated with Cholesterol, Dietary]] which results in increased expression of CCL2 mRNA] (PMID 34601004)
- 14-hydroxydocosahexaenoic acid inhibits the reaction [[Silver Compounds results in increased susceptibility to [the compound co-treated with Cholesterol, Dietary]] which results in increased expression of CCL2 protein] (PMID 34601004)
- 17-hydroxy-4,7,10,13,15,19-docosahexaenoic acid inhibits the reaction [[the compound co-treated with Cholesterol, Dietary] promotes the reaction [Silver Compounds results in increased expression of CCL2 mRNA]] (PMID 34601004)
- 17-hydroxy-4,7,10,13,15,19-docosahexaenoic acid inhibits the reaction [[the compound co-treated with Cholesterol, Dietary] promotes the reaction [Silver Compounds results in increased expression of CCL2 protein]] (PMID 34601004)
- 17-hydroxy-4,7,10,13,15,19-docosahexaenoic acid inhibits the reaction [[Silver Compounds results in increased susceptibility to [the compound co-treated with Cholesterol, Dietary]] which results in increased expression of CCL2 mRNA] (PMID 34601004)
- 17-hydroxy-4,7,10,13,15,19-docosahexaenoic acid inhibits the reaction [[Silver Compounds results in increased susceptibility to [the compound co-treated with Cholesterol, Dietary]] which results in increased expression of CCL2 protein] (PMID 34601004)
- 18(R)-hydroxyeicosapentaenoic acid inhibits the reaction [[the compound co-treated with Cholesterol, Dietary] promotes the reaction [Silver Compounds results in increased expression of CCL2 mRNA]] (PMID 34601004)
- 18(R)-hydroxyeicosapentaenoic acid inhibits the reaction [[the compound co-treated with Cholesterol, Dietary] promotes the reaction [Silver Compounds results in increased expression of CCL2 protein]] (PMID 34601004)
- 18(R)-hydroxyeicosapentaenoic acid inhibits the reaction [[Silver Compounds results in increased susceptibility to [the compound co-treated with Cholesterol, Dietary]] which results in increased expression of CCL2 mRNA] (PMID 34601004)
- 18(R)-hydroxyeicosapentaenoic acid inhibits the reaction [[Silver Compounds results in increased susceptibility to [the compound co-treated with Cholesterol, Dietary]] which results in increased expression of CCL2 protein] (PMID 34601004)
- 3-N-1(spermine)-7, 24-dihydroxy-5-cholestane 24-sulfate affects the reaction [the compound affects the expression of CCL2 mRNA] (PMID 28899902)
- 4-(4-(3-adamantan-1-ylureido)cyclohexyloxy)benzoic acid inhibits the reaction [the compound results in increased expression of CCL2 mRNA] (PMID 25724490)
- argatroban inhibits the reaction [the compound results in increased expression of CCL2 mRNA] (PMID 22841818)
- argatroban inhibits the reaction [the compound results in increased expression of CCL2 protein] (PMID 22841818)
- bergenin inhibits the reaction [[Streptozocin co-treated with the compound] results in increased secretion of CCL2 protein] (PMID 37482253)
- [bisphenol A co-treated with the compound] results in increased expression of CCL2 protein (PMID 34749877)
- bisphenol A promotes the reaction [the compound results in increased expression of CCL2 mRNA] (PMID 33265944)
- bisphenol A promotes the reaction [the compound results in increased expression of CCL2 protein] (PMID 33265944)
- bromodichloromethane promotes the reaction [the compound results in increased expression of CCL2 protein] (PMID 23438451)
- [the compound co-treated with 2,2',4,4'-tetrabromodiphenyl ether] results in increased expression of CCL2 mRNA (PMID 29523931)
- [the compound co-treated with bisphenol A co-treated with Cholesterol] results in increased secretion of CCL2 protein (PMID 33239236)
- [the compound co-treated with Cholesterol, Dietary] promotes the reaction [Silver Compounds results in increased expression of CCL2 mRNA] (PMID 34601004)
- [the compound co-treated with Cholesterol, Dietary] promotes the reaction [Silver Compounds results in increased expression of CCL2 protein] (PMID 34601004)
- [the compound co-treated with Dietary Sucrose] results in increased expression of CCL2 mRNA (PMID 30722647)
- [the compound co-treated with Dietary Sugars] results in increased expression of CCL2 mRNA (PMID 28611668)
- [the compound co-treated with Dietary Sugars] results in increased expression of CCL2 protein (PMID 28611668)
- [the compound co-treated with Fructose] results in increased expression of CCL2 protein (PMID 26824242)
- [the compound co-treated with Streptozocin] results in increased expression of CCL2 mRNA (PMID 29988851)
- [the compound co-treated with Streptozocin] results in increased expression of CCL2 protein (PMID 27769711)
- [the compound co-treated with Vinyl Chloride] results in increased secretion of CCL2 protein (PMID 31774537)
- [Dietary Sucrose co-treated with the compound co-treated with bisphenol A co-treated with Diethylhexyl Phthalate co-treated with Tetrachlorodibenzodioxin co-treated with 2,4,5,2',4',5'-hexachlorobiphenyl] results in increased expression of CCL2 mRNA (PMID 30722647)
- Diethylhexyl Phthalate promotes the reaction [the compound results in increased expression of CCL2 mRNA] (PMID 34303773)
- Diosgenin inhibits the reaction [the compound results in increased expression of CCL2 mRNA] (PMID 26408789)
- [eicosapentaenoic acid ethyl ester co-treated with Sodium Cholate co-treated with the compound] results in increased expression of CCL2 mRNA (PMID 23665937)
- esculetin inhibits the reaction [[the compound co-treated with Streptozocin] results in increased expression of CCL2 protein] (PMID 27769711)
- fenugreek seed meal inhibits the reaction [the compound results in increased expression of CCL2 mRNA] (PMID 32768577)
- gingerenone A inhibits the reaction [the compound results in increased expression of CCL2 mRNA] (PMID 28556482)
- Glucagon analog inhibits the reaction [[the compound co-treated with Streptozocin] results in increased expression of CCL2 mRNA] (PMID 29988851)
- [hexabromocyclododecane co-treated with the compound] results in increased expression of CCL2 mRNA (PMID 24398136)
- INT 131 inhibits the reaction [[the compound co-treated with Dietary Sugars] results in increased expression of CCL2 mRNA] (PMID 28611668)
- INT 131 inhibits the reaction [[the compound co-treated with Dietary Sugars] results in increased expression of CCL2 protein] (PMID 28611668)
- Lignin analog inhibits the reaction [the compound results in increased expression of CCL2 mRNA] (PMID 32035863)
- METRNL protein inhibits the reaction [the compound results in increased secretion of CCL2 protein] (PMID 30213948)
- MRI-1867 inhibits the reaction [the compound results in increased expression of CCL2 mRNA] (PMID 31454063)
- MRI-1867 inhibits the reaction [the compound results in increased expression of CCL2 protein] (PMID 31454063)
- MRTFA protein affects the reaction [the compound results in increased expression of CCL2 mRNA] (PMID 33779332)
- PTN protein affects the reaction [the compound results in increased expression of CCL2 mRNA] (PMID 36566969)
- Quercetin inhibits the reaction [the compound results in increased expression of CCL2 mRNA] (PMID 24465016, 25614714)
- Quercetin inhibits the reaction [the compound results in increased expression of CCL2 protein] (PMID 24465016, 25614714)
- RALBP1 affects the reaction [the compound results in increased expression of CCL2 protein] (PMID 23821548)
- RALBP1 protein affects the reaction [the compound results in increased expression of CCL2 mRNA] (PMID 23821548)
- Rosiglitazone inhibits the reaction [[the compound co-treated with Dietary Sugars] results in increased expression of CCL2 mRNA] (PMID 28611668)
- Rosiglitazone inhibits the reaction [[the compound co-treated with Dietary Sugars] results in increased expression of CCL2 protein] (PMID 28611668)
- sarpogrelate inhibits the reaction [[the compound co-treated with Fructose] results in increased expression of CCL2 protein] (PMID 26824242)
- [Silver Compounds results in increased susceptibility to [the compound co-treated with Cholesterol, Dietary]] which results in increased expression of CCL2 mRNA (PMID 34601004)
- [Silver Compounds results in increased susceptibility to [the compound co-treated with Cholesterol, Dietary]] which results in increased expression of CCL2 protein (PMID 34601004)
- [Streptozocin co-treated with the compound] results in increased secretion of CCL2 protein (PMID 37482253)
- Tamoxifen inhibits the reaction [the compound results in increased expression of CCL2 mRNA] (PMID 23038002)
- [Trichloroethylene co-treated with the compound] results in increased expression of CCL2 mRNA (PMID 29669109)
- [Zinc co-treated with Nickel co-treated with Cobalt] affects the reaction [the compound affects the expression of CCL2 mRNA] (PMID 23503329)
- [the compound co-treated with Choline deficiency] results in increased expression of CCL24 protein (PMID 29246445)
- PANX1 gene mutant form inhibits the reaction [[the compound co-treated with Choline deficiency] results in increased expression of CCL24 protein] (PMID 29246445)
- aroclor 1260 inhibits the reaction [the compound results in increased expression of CCL3 mRNA] (PMID 24998970)
- [the compound co-treated with Particulate Matter] results in increased expression of CCL3 mRNA (PMID 27128347)
- [the compound co-treated with Vinyl Chloride] results in increased secretion of CCL3 protein (PMID 31774537)
- [Diethylhexyl Phthalate co-treated with the compound] results in increased expression of CCL3 mRNA (PMID 34303773)
- [PANX1 gene mutant form affects the susceptibility to [the compound co-treated with Choline deficiency]] which results in decreased expression of CCL3 protein (PMID 29246445)
- [bisphenol A co-treated with Tetrachlorodibenzodioxin co-treated with 2,4,5,2',4',5'-hexachlorobiphenyl co-treated with Diethylhexyl Phthalate] affects the reaction [[the compound co-treated with Sucrose] affects the expression of CCL5 mRNA] (PMID 25909471)
- [the compound co-treated with Sucrose] affects the expression of CCL5 mRNA (PMID 25909471)
- [Diethylhexyl Phthalate co-treated with the compound] results in increased expression of CCL5 mRNA (PMID 34303773)
- Diethylhexyl Phthalate promotes the reaction [the compound results in increased expression of CCL5 mRNA] (PMID 34303773)
- [eicosapentaenoic acid ethyl ester co-treated with Sodium Cholate co-treated with the compound] results in increased expression of CCL5 mRNA (PMID 23665937)
- [PANX1 gene mutant form affects the susceptibility to [the compound co-treated with Choline deficiency]] which results in decreased expression of CCL5 protein (PMID 29246445)
- CCL7 protein results in increased susceptibility to [the compound co-treated with Cholesterol, Dietary] (PMID 23462015)
- [CCL7 protein results in increased susceptibility to [the compound co-treated with Cholesterol, Dietary]] which results in increased activity of G6PD protein (PMID 23462015)
- [CCL7 protein results in increased susceptibility to [the compound co-treated with Cholesterol, Dietary]] which results in increased activity of GSR protein (PMID 23462015)
- [PANX1 gene mutant form affects the susceptibility to [the compound co-treated with Choline deficiency]] which results in decreased expression of CCL9 protein (PMID 29246445)
- [[Cadmium Chloride results in increased abundance of Cadmium] which co-treated with the compound] results in increased expression of CCN2 mRNA (PMID 30912652)
- CXCL12 protein inhibits the reaction [[the compound co-treated with Streptozocin] results in increased expression of CCN2 protein] (PMID 34310909)
- [the compound co-treated with Choline deficiency co-treated with Methionine deficiency] results in increased expression of CCN2 mRNA (PMID 18991162)
- [the compound co-treated with Choline deficiency co-treated with Methionine deficiency] results in increased expression of CCN2 protein (PMID 18991162)
- [the compound co-treated with Dietary Sucrose] results in increased expression of CCN2 mRNA (PMID 31273855)
- [the compound co-treated with Streptozocin] promotes the reaction [KLF15 gene mutant form results in increased expression of CCN2 protein] (PMID 34310909)
- [the compound co-treated with Streptozocin] results in increased expression of CCN2 protein (PMID 34310909)
- KLF15 gene mutant form inhibits the reaction [CXCL12 protein inhibits the reaction [[the compound co-treated with Streptozocin] results in increased expression of CCN2 protein]] (PMID 34310909)
- KLF15 gene mutant form promotes the reaction [[the compound co-treated with Streptozocin] results in increased expression of CCN2 protein] (PMID 34310909)
- [LEPR gene mutant form results in increased susceptibility to the compound] which results in increased expression of CCN2 protein (PMID 35235096)
- N-(oxo-5,6-dihydrophenanthridin-2-yl)-N,N-dimethylacetamide hydrochloride inhibits the reaction [[the compound co-treated with Dietary Sucrose] results in increased expression of CCN2 mRNA] (PMID 31273855)
- puerarin inhibits the reaction [[the compound co-treated with Dietary Sucrose] results in increased expression of CCN2 mRNA] (PMID 31273855)
- RALBP1 affects the reaction [the compound results in increased expression of CCN2 protein] (PMID 23821548)
- Rosiglitazone inhibits the reaction [[the compound co-treated with Choline deficiency co-treated with Methionine deficiency] results in increased expression of CCN2 mRNA] (PMID 18991162)
- Rosiglitazone inhibits the reaction [[the compound co-treated with Choline deficiency co-treated with Methionine deficiency] results in increased expression of CCN2 protein] (PMID 18991162)
- [[sodium arsenite results in increased abundance of Arsenic] which co-treated with the compound] results in increased expression of CCN2 protein (PMID 31238026)
- [Streptozocin co-treated with the compound] results in increased expression of CCN2 protein (PMID 24707343)
- sulforaphane inhibits the reaction [[Streptozocin co-treated with the compound] results in increased expression of CCN2 protein] (PMID 24707343)
- Zinc inhibits the reaction [the compound results in increased expression of CCN2 protein] (PMID 27370414)
- [the compound co-treated with Vinyl Chloride] affects the expression of CCN3 protein (PMID 36892438)
- [the compound co-treated with Dextran Sulfate] results in decreased expression of CCND1 protein (PMID 35439472)
- [Diethylnitrosamine co-treated with the compound] affects the expression of CCND1 mRNA (PMID 30826251)
- [Diethylnitrosamine co-treated with the compound] affects the expression of CCND1 protein (PMID 30826251)
- obeticholic acid inhibits the reaction [[the compound co-treated with Dextran Sulfate] results in decreased expression of CCND1 protein] (PMID 35439472)
- 3,4,3',4'-tetrachlorobiphenyl inhibits the reaction [the compound results in increased expression of CCNE1 mRNA] (PMID 19467301)
- [Diethylnitrosamine co-treated with the compound] affects the expression of CCNE1 protein (PMID 30826251)
- Rimonabant inhibits the reaction [the compound results in increased expression of CCNG1 mRNA] (PMID 19030233)
- Rimonabant inhibits the reaction [the compound results in increased expression of CCPG1 mRNA] (PMID 19030233)
- [Ethanol co-treated with the compound co-treated with 5-aminoisoquinolinone] results in decreased expression of CCR2 mRNA (PMID 27984176)
- [Ethanol co-treated with the compound co-treated with N-(oxo-5,6-dihydrophenanthridin-2-yl)-N,N-dimethylacetamide hydrochloride] results in decreased expression of CCR2 mRNA (PMID 27984176)
- [Ethanol co-treated with the compound co-treated with olaparib] results in decreased expression of CCR2 mRNA (PMID 27984176)
- MRTFA protein affects the reaction [the compound results in increased expression of CCR2 mRNA] (PMID 33779332)
- MRTFA protein affects the reaction [the compound results in increased expression of CCR2 protein] (PMID 33779332)
- Diethylhexyl Phthalate promotes the reaction [the compound results in increased expression of CCR5 mRNA] (PMID 34303773)
- [the compound co-treated with Dietary Sucrose co-treated with 9,10-Dimethyl-1,2-benzanthracene] results in decreased expression of CCT2 protein (PMID 39910959)
- [the compound co-treated with Dietary Sucrose] results in decreased expression of CCT2 protein (PMID 39910959)
- the compound promotes the reaction [Lead results in decreased expression of CD14 mRNA] (PMID 34742682)
- Lead promotes the reaction [the compound results in decreased expression of CD14 mRNA] (PMID 34742682)
- [Streptozocin co-treated with the compound] results in increased expression of CD14 mRNA (PMID 29127188)
- [Streptozocin co-treated with the compound] results in increased expression of CD24A mRNA (PMID 29127188)
- 1-Deoxynojirimycin inhibits the reaction [the compound results in increased expression of CD36 mRNA] (PMID 25445511)
- [2,3,5-trichloro-6-phenyl-(1,4)benzoquinone co-treated with the compound] results in increased expression of CD36 mRNA (PMID 32434321)
- [2,3,5-trichloro-6-phenyl-(1,4)benzoquinone co-treated with the compound] results in increased expression of CD36 protein (PMID 32434321)
- Acetylcysteine inhibits the reaction [[bisphenol A co-treated with the compound co-treated with Cholesterol co-treated with Cholic Acid] results in increased expression of CD36 protein] (PMID 35622622)
- alisol B inhibits the reaction [[the compound co-treated with Carbon Tetrachloride] results in increased expression of CD36 mRNA] (PMID 35745142)
- alisol B inhibits the reaction [[the compound co-treated with Carbon Tetrachloride] results in increased expression of CD36 protein] (PMID 35745142)
- [bisphenol A co-treated with the compound co-treated with Cholesterol co-treated with Cholic Acid] results in increased expression of CD36 protein (PMID 35622622)
- [Cholesterol, Dietary co-treated with the compound] results in increased expression of CD36 protein (PMID 30208301)
- Coptidis rhizoma extract inhibits the reaction [the compound results in increased expression of CD36 mRNA] (PMID 38103844)
- Dichlorodiphenyl Dichloroethylene inhibits the reaction [the compound results in increased expression of CD36 mRNA] (PMID 25541407)
- [the compound co-treated with Carbon Tetrachloride] results in increased expression of CD36 mRNA (PMID 35745142)
- [the compound co-treated with Carbon Tetrachloride] results in increased expression of CD36 protein (PMID 35745142)
- [the compound co-treated with Cholesterol] results in increased expression of CD36 mRNA (PMID 18302760)
- [the compound co-treated with Choline deficiency] results in increased expression of CD36 mRNA (PMID 29246445)
- [the compound co-treated with Dietary Sucrose] results in increased expression of CD36 mRNA (PMID 21462320, 28433925, 30722647)
- [the compound co-treated with Dietary Sugars] results in increased expression of CD36 mRNA (PMID 28611668)
- [the compound co-treated with perfluorooctane sulfonic acid] results in increased expression of CD36 mRNA (PMID 32979393)
- [the compound co-treated with Rosiglitazone] results in increased expression of CD36 mRNA (PMID 18276752)
- [the compound deficiency co-treated with systhane] results in increased expression of CD36 mRNA (PMID 36511616)
- the compound promotes the reaction [2,2',4,4'-tetrabromodiphenyl ether results in increased expression of CD36 mRNA] (PMID 29523931)
- the compound promotes the reaction [Tetrachlorodibenzodioxin results in increased expression of CD36 mRNA] (PMID 27713108)
- [Dietary Sucrose co-treated with the compound co-treated with bisphenol A co-treated with Diethylhexyl Phthalate co-treated with Tetrachlorodibenzodioxin co-treated with 2,4,5,2',4',5'-hexachlorobiphenyl] results in increased expression of CD36 mRNA (PMID 30722647)
- [Dietary Sucrose co-treated with the compound] results in increased expression of CD36 mRNA (PMID 39084266)
- Diethylhexyl Phthalate promotes the reaction [the compound results in increased expression of CD36 mRNA] (PMID 34303773)
- FGF15 gene mutant form promotes the reaction [the compound results in increased expression of CD36 mRNA] (PMID 28673684)
- [hexabromocyclododecane co-treated with the compound] results in increased expression of CD36 mRNA (PMID 24398136)
- IFNA2 protein alternative form promotes the reaction [the compound results in increased expression of CD36 protein] (PMID 31299271)
- [imidacloprid co-treated with the compound] results in decreased expression of CD36 mRNA (PMID 33487623)
- [imidacloprid co-treated with the compound] results in increased expression of CD36 mRNA (PMID 33487623)
- [INT 131 co-treated with the compound co-treated with Dietary Sugars] results in increased expression of CD36 mRNA (PMID 28611668)
- INT 131 promotes the reaction [[the compound co-treated with Dietary Sugars] results in increased expression of CD36 mRNA] (PMID 28611668)
- lactucin affects the reaction [the compound affects the expression of CD36 mRNA] (PMID 32023857)
- Losartan promotes the reaction [[the compound co-treated with Cholesterol] results in increased expression of CD36 mRNA] (PMID 18302760)
- PANX1 gene mutant form inhibits the reaction [[the compound co-treated with Choline deficiency] results in increased expression of CD36 mRNA] (PMID 29246445)
- Particulate Matter promotes the reaction [the compound results in increased expression of CD36 protein] (PMID 29571893)
- [perfluorohexanesulfonic acid co-treated with the compound co-treated with Dietary Carbohydrates] results in increased expression of CD36 mRNA (PMID 32991729)
- [perfluorooctane sulfonic acid co-treated with the compound co-treated with Dietary Carbohydrates] results in increased expression of CD36 mRNA (PMID 32991729)
- Quercetin inhibits the reaction [[the compound co-treated with Dietary Sucrose] results in increased expression of CD36 mRNA] (PMID 21462320)
- Quercetin inhibits the reaction [the compound results in increased expression of CD36 mRNA] (PMID 22447684)
- Quercetin inhibits the reaction [the compound results in increased expression of CD36 protein] (PMID 22447684)
- Resveratrol inhibits the reaction [the compound affects the expression of CD36 mRNA] (PMID 17086191)
- Rimonabant inhibits the reaction [the compound results in increased expression of CD36 mRNA] (PMID 19030233)
- [Rosiglitazone co-treated with the compound co-treated with Dietary Sugars] results in increased expression of CD36 mRNA (PMID 28611668)
- Rosiglitazone inhibits the reaction [[the compound co-treated with Cholesterol] results in increased expression of CD36 mRNA] (PMID 18302760)
- Rosiglitazone promotes the reaction [[the compound co-treated with Dietary Sugars] results in increased expression of CD36 mRNA] (PMID 28611668)
- [Streptozocin co-treated with the compound] results in increased expression of CD36 mRNA (PMID 29127188)
- [Tetrachlorodibenzodioxin co-treated with bisphenol A co-treated with 2,4,5,2',4',5'-hexachlorobiphenyl co-treated with Diethylhexyl Phthalate co-treated with the compound] results in increased expression of CD36 mRNA (PMID 23756648)
- trigonelline inhibits the reaction [[Cholesterol, Dietary co-treated with the compound] results in increased expression of CD36 protein] (PMID 30208301)
- [Dietary Sucrose co-treated with the compound] results in increased expression of CD44 mRNA (PMID 39084266)
- Diethylhexyl Phthalate promotes the reaction [the compound results in increased expression of CD44 mRNA] (PMID 34303773)
- [the compound co-treated with Choline deficiency] results in increased expression of CD53 mRNA (PMID 29246445)
- PANX1 gene mutant form inhibits the reaction [[the compound co-treated with Choline deficiency] results in increased expression of CD53 mRNA] (PMID 29246445)
- [the compound co-treated with Choline deficiency] results in increased expression of CD5L mRNA (PMID 29246445)
- PANX1 gene mutant form inhibits the reaction [[the compound co-treated with Choline deficiency] results in increased expression of CD5L mRNA] (PMID 29246445)
- 4-(4-(3-adamantan-1-ylureido)cyclohexyloxy)benzoic acid inhibits the reaction [the compound results in increased expression of CD68 mRNA] (PMID 25724490)
- argatroban inhibits the reaction [the compound results in increased expression of CD68 mRNA] (PMID 22841818)
- Chromium inhibits the reaction [the compound results in increased expression of CD68 protein] (PMID 20513351)
- [the compound co-treated with bromodichloromethane] results in increased expression of CD68 mRNA (PMID 23438451)
- [the compound co-treated with Choline deficiency] results in increased expression of CD68 mRNA (PMID 29246445)
- [the compound co-treated with Dietary Sugars] results in decreased expression of CD68 mRNA (PMID 28611668)
- Diethylhexyl Phthalate promotes the reaction [the compound results in increased expression of CD68 mRNA] (PMID 34303773)
- gadolinium chloride inhibits the reaction [[the compound co-treated with bromodichloromethane] results in increased expression of CD68 mRNA] (PMID 23438451)
- gingerenone A inhibits the reaction [the compound results in increased expression of CD68 mRNA] (PMID 28556482)
- IFNA2 protein alternative form inhibits the reaction [the compound results in increased expression of CD68 mRNA] (PMID 31299271)
- INT 131 inhibits the reaction [[the compound co-treated with Dietary Sugars] results in decreased expression of CD68 mRNA] (PMID 28611668)
- [Methionine deficiency co-treated with Choline deficiency co-treated with the compound] results in increased expression of CD68 mRNA (PMID 31678261)
- MRTFA protein affects the reaction [the compound results in increased expression of CD68 mRNA] (PMID 33779332)
- PANX1 gene mutant form inhibits the reaction [[the compound co-treated with Choline deficiency] results in increased expression of CD68 mRNA] (PMID 29246445)
- Quercetin inhibits the reaction [the compound results in increased expression of CD68 mRNA] (PMID 25614714)
- Quercetin inhibits the reaction [the compound results in increased expression of CD68 protein] (PMID 25614714)
- Smoke affects the reaction [[Methionine deficiency co-treated with Choline deficiency co-treated with the compound] results in increased expression of CD68 mRNA] (PMID 31678261)
- [the compound co-treated with Choline deficiency] results in increased expression of CD74 mRNA (PMID 29246445)
- PANX1 gene mutant form inhibits the reaction [[the compound co-treated with Choline deficiency] results in increased expression of CD74 mRNA] (PMID 29246445)
- Rimonabant inhibits the reaction [the compound results in increased expression of CDC73 mRNA] (PMID 19030233)

Compound: Dietary Fats (MeSH D004041)
